Pathway figure: Circular RNA ITCH and 0043256 act as miRNA sponges to regulate the expression of ITCH
Paper: Progress in research on the role of circular RNAs in lung cancer. Yang Chen, et al. World J Surg Oncol. 2018;16:215. PMC6220476, F1
Possible Homo sapiens genes, matched automatically to the figure's text: MIR1252, ITCH, CTNNB1

Caption: Circular RNA ITCH and 0043256 act as miRNA sponges to regulate the expression of ITCH. Through downregulating the ITCH expression, the Wnt/β-catenin pathway is enhanced
